CDC73: pathway-derived functional interactions
Reactome functional interaction network. Organism: Homo sapiens.

CDC73 is acted on by [expression control] CTCF, EBF1.
CDC73 is functionally linked, without direction, to [same complex, shared input] AFF4, CCNH, CCNK, CCNT1, CCNT2, CDK7, CDK9, CTDP1, CTNNB1, EAF1, EAF2, ELL, ELOA, ELOA2, ELOB, ELOC, ERCC2, ERCC3, GLI1, GLI2, GLI3, GTF2F1, GTF2F2, GTF2H1, GTF2H2, GTF2H3, GTF2H4, GTF2H5, H2BC1, H2BC11, H2BC12, H2BC13, H2BC14, H2BC15, H2BC17, H2BC3, H2BC4, H2BC5, H2BC9, IWS1, LEF1, LEO1, MLLT1, MLLT3, MNAT1, NELFA, NELFB, NELFCD, NELFE, POLR2A, POLR2B, POLR2C, POLR2D, POLR2E, POLR2F, POLR2G, POLR2H, POLR2I, POLR2J, POLR2K, POLR2L, RNF20, RNF40, RPS27A, SSRP1, SUPT16H, SUPT4H1, SUPT5H, SUPT6H, TCEA1, TCF7L2, UBA52, UBB, UBC, UBE2A, UBE2B, WAC.
CDC73 is functionally linked, without direction, to [same complex] CTR9, PAF1, RTF1, SKIC8.